Class: enzyme

Members:
1. PX domain containing serine/threonine kinase like: PXK (PX domain containing serine/threonine kinase like)

Target family: Slob family